# SLC1A2
Type: protein
Organism: Homo sapiens
Identifier: P43004
Protein name: Excitatory amino acid transporter 2

Curated causal relations that act on it:
NHLRC1 (E3 ubiquitin-protein ligase NHLRC1) up-regulates the activity of SLC1A2 by ubiquitination.
  Evidence (PMID 33368637; Homo sapiens): On the contrary, overexpression of the laforin/malin complex promotes the retention of GLT-1 at the plasma membrane. This is due to a direct ubiquitination of GLT-1 by laforin and malin and/or to changes in the dynamics of its Nedd4.2-mediated endocytosis, which is assisted by specific adaptors (α- and β-arrestins).

CAV1 (Caveolin-1) down-regulates the activity of SLC1A2 by binding.
  Evidence (PMID 26690923; Homo sapiens, neuron): EAAT3 has previously been shown to form complexes with caveolin-1, a major component of caveolae, which participate in the regulation of transport proteins. The present study explored the impact of caveolin-1 on electrogenic transport by excitatory amino acid transporter isoforms EAAT1-4. caveolin-1 is a powerful negative regulator of the excitatory glutamate transporters EAAT1, EAAT2, EAAT3, and EAAT4. Caveolin-1 has been shown to form complexes with the excitatory amino acid transporter EAAT3 (EAAC1) (Gonzalez et al. 2007) and may thus modify the EAAT isoforms by direct interaction with the carriers.

NEDD4L (E3 ubiquitin-protein ligase NEDD4-like) down-regulates the quantity of SLC1A2 by ubiquitination.
  Evidence (PMID 28151476; Homo sapiens): Our results confirm that Nedd4-2 knockdown in MPTP treated mice increased GLT-1 expression at the membrane protein level (XREF_FIG; P < 0.01). These results suggest that Nedd4-2 mediates the ubiquitination of both GLT-1 and GLAST in the midbrain in MPTP treated mice, and Nedd4-2 maybe a potential target in regulating glutamate transporters in PD.